Relations of Homo sapiens PIEZO1 in Comparative Toxicogenomics Database, through Pathway Commons
This database curates links between chemicals and genes. Its gene-to-gene pairs are inferred by rule, often only because both genes are linked to the same chemical, so the cited papers may not show a direct effect.

PIEZO1 has its expression controlled by NAT10 [PMID 35877022]; NOG [PMID 27188386]; TGFB1 [PMID 30165855].
PIEZO1 has its state changed by AQP7 [PMID 11972053, 32406909]; AQP9 [PMID 11972053, 19341753, 32406909]; AS3MT [PMID 28537708, 32406909]; CTSL [PMID 23968587, 32406909]; GSTO1 [PMID 16930657, 32406909]; PNP [PMID 12928150, 19248796, 32406909]; SLCO1B1 [PMID 16479312, 32406909].
PIEZO1 is affected by (+)-catechin [PMID 24763279]; 17beta-estradiol [PMID 23019147, 30165855]; 4,4'-sulfonyldiphenol [PMID 31945527]; Aflatoxin B2 alpha [PMID 30157460]; Arsenic [PMID 25304211]; FR900359 [PMID 37730182]; Lactic Acid [PMID 30851411]; N(alpha)-methyl-L-tryptophan [PMID 31054353]; Selenium [PMID 19244175]; aflatoxin B1 [PMID 30157460]; arsenite(3-) [PMID 32406909]; atrazine [PMID 22378314]; belinostat [PMID 26272509, 27188386]; benzo[a]pyrene diol epoxide I [PMID 19150397]; benzo[e]pyrene [PMID 30157460]; bisphenol A [PMID 31601247]; caffeine [PMID 35688186]; carbamazepine [PMID 25979313]; cerulenin [PMID 37117602]; cisplatin [PMID 27594783]; cobalt dichloride [PMID 19320972]; cyclosporin A [PMID 20106945, 25562108]; dicrotophos [PMID 28302478]; dorsomorphin [PMID 27188386]; fulvestrant [PMID 31601247].
PIEZO1 is affected by hexadecanoic acid [PMID 28073184, 37117602]; methapyrilene [PMID 30157460]; methylarsonous acid [PMID 20375083]; nickel atom [PMID 25583101]; nitrogen dioxide [PMID 29935799]; paracetamol [PMID 21420995, 22230336, 29067470]; ribonucleotide; sodium arsenite [PMID 28589171, 34032870]; sunitinib [PMID 31533062]; tunicamycin [PMID 22378314, 29453283]; valproic acid [PMID 23527032, 24896083, 24935251, 29154799, 29501571].
PIEZO1 is in a complex with G3BP1.